OptFlux repository model iAC560: *Purine Metabolism
Organism: Leishmania major strain Friedlin
71 reactions and 47 genes.

reaction | equation | compartment | EC | gene rule | PMID
ADA: Adenosine deaminase | Adenosine + H + H2O -> Inosine + Ammonium | cytosol | 3.5.4.4 | LmjF35.2160 or LmjF33.0235 | -
PNS3: purine nucleosidase (inosine) | H2O + Inosine -> Hypoxanthine + D Ribose | cytosol | 3.2.2.1 | LmjF29.2800 | -
PUNP6: purine-nucleoside phosphorylase (Deoxyinosine) | Deoxyinosine + Phosphate <-> 2 Deoxy D ribose 1 phosphate + Hypoxanthine | cytosol | 2.4.2.1 | - | -
PPM2: phosphopentomutase (deoxyribose) | 2 Deoxy D ribose 1 phosphate <-> 2 Deoxy D ribose 5 phosphate | cytosol | 5.4.2.7 | - | -
ADAer: Adenosine deaminase | Adenosine + H + H2O -> Inosine + Ammonium | endoplasmic_Reticulum | 3.5.4.4 | LmjF35.2160 or LmjF33.0235 | -
ADAg: Adenosine deaminase | Adenosine + H + H2O -> Inosine + Ammonium | glycosome | 3.5.4.4 | LmjF35.2160 or LmjF33.0235 | -
ADAm: Adenosine deaminase | Adenosine + H + H2O -> Inosine + Ammonium | mitochondria | 3.5.4.4 | LmjF33.0235 or LmjF35.2160 | -
ADK1: adenylate kinase | AMP + ATP <-> 2 ADP | cytosol | 2.7.4.3 | (LmjF34.0110 and LmjF34.0120) or LmjF04.0960 | -
ADK1f: adenylate kinase | AMP + ATP <-> 2 ADP | flagellum | 2.7.4.3 | LmjF21.1250 or LmjF16.0020 | -
ADK1g: adenylate kinase | AMP + ATP <-> 2 ADP | glycosome | 2.7.4.3 | LmjF36.1360 or LmjF25.2370 | -
ADK1m: adenylate kinase, mitochondrial | AMP + ATP <-> 2 ADP | mitochondria | 2.7.4.3 | - | -
ADNCYC: adenylate cyclase | ATP -> cAMP + Diphosphate | cytosol | 4.6.1.1 | LmjF17.0190 and LmjF17.0237 and LmjF05.1220 and LmjF28.0090 and LmjF17.0230 and LmjF17.0235 and LmjF17.0200 and LmjF36.3180 | -
ADNK1c: adenosine kinase | Adenosine + ATP <-> ADP + AMP + H | cytosol | 2.7.1.20 | LmjF30.0880 or LmjF34.3600 or LmjF30.0890 | -
ADNK1er: adenosine kinase | Adenosine + ATP <-> ADP + AMP + H | endoplasmic_Reticulum | 2.7.1.20 | LmjF30.0880 or LmjF34.3600 or LmjF30.0890 | -
ADNK1g: adenosine kinase | Adenosine + ATP <-> ADP + AMP + H | glycosome | 2.7.1.20 | LmjF30.0880 or LmjF34.3600 or LmjF30.0890 | -
ADNK1m: adenosine kinase | Adenosine + ATP <-> ADP + AMP + H | mitochondria | 2.7.1.20 | LmjF30.0880 or LmjF30.0890 or LmjF34.3600 | -
ADSL2r: adenylosuccinate lyase | S 2 5 Amino 1 5 phospho D ribosyl imidazole 4 carboxamidosuccinate <-> 5 Amino 1 5 Phospho D ribosyl imidazole 4 carboxamide + Fumarate | cytosol | 4.3.2.2 | LmjF04.0460 | -
ADPT2: 1-(5'-Phosphoribosyl)-5-amino-4-imidazolecarboxamide:pyrophosphate phosphoribosyltransferase | 5 Amino 1 5 Phospho D ribosyl imidazole 4 carboxamide + Diphosphate <-> 5 Amino 4 imidazolecarboxyamide + 5 Phospho alpha D ribose 1 diphosphate | cytosol | 2.4.2.7 | LmjF26.0140 | -
ADPTr: adenine phosphoribosyltransferase | Adenine + 5 Phospho alpha D ribose 1 diphosphate <-> AMP + Diphosphate | cytosol | 2.4.2.7 | LmjF26.0140 | -
GUAPRTr: guanine phosphoribosyltransferase | Guanine + 5 Phospho alpha D ribose 1 diphosphate <-> GMP + Diphosphate | cytosol | 2.4.2.7 | LmjF26.0140 | -
GK1: guanylate kinase (GMP:ATP) | ATP + GMP <-> ADP + GDP | cytosol | 2.7.4.8 | LmjF33.1090 or LmjF36.2260 | -
ADSL1r: adenylsuccinate lyase | N6 1 2 Dicarboxyethyl AMP <-> AMP + Fumarate | cytosol | 4.3.2.2 | LmjF04.0460 | -
ADSS_i: adenylosuccinate synthetase | L Aspartate + GTP + IMP -> N6 1 2 Dicarboxyethyl AMP + GDP + 2 H + Phosphate | cytosol | 6.3.4.4 | LmjF13.1190 | -
AMPDg: Adenosine monophosphate deaminase | AMP + H2O <-> IMP + Ammonia | glycosome | 3.5.4.6 | LmjF04.0280 or LmjF13.0980 or LmjF32.2550 or LmjF35.4800 | -
IMPDg: IMP dehydrogenase, glycosome | H2O + IMP + NAD+ -> H + Nicotinamide adenine dinucleotide reduced + Xanthosine 5 phosphate | glycosome | 1.1.1.205 | LmjF17.0725 or LmjF19.1560 | -
XPRTgr: xanthine phosphoribosyltransferase | 5 Phospho alpha D ribose 1 diphosphate + Xanthine <-> Diphosphate + Xanthosine 5 phosphate | glycosome | 2.4.2.22 | LmjF21.0850 | -
ATPM: ATP maintenance requirment | ATP + H2O -> ADP + H + Phosphate | cytosol | 3.6.1.15 | LmjF36.4630 | -
DADAr: Deoxyadenosine deaminase | Deoxyadenosine + H2O <-> Deoxyinosine + Ammonia | cytosol | 3.5.4.4 | LmjF35.2160 or LmjF33.0235 | -
DADKf: deoxyadenylate kinase | ATP + dAMP <-> ADP + dADP | flagellum | 2.7.4.11 | LmjF21.1250 or LmjF16.0020 | -
DADKg: deoxyadenylate kinase | ATP + dAMP <-> ADP + dADP | glycosome | 2.7.4.11 | LmjF25.2370 or LmjF36.1360 | -
DADKm: deoxyadenylate kinase | ATP + dAMP <-> ADP + dADP | mitochondria | 2.7.4.11 | - | -
DADNK: deoxyadenosine kinase | ATP + Deoxyadenosine -> ADP + dAMP + H | cytosol | 2.7.1.76 | - | -
DADK: deoxyadenylate kinase | ATP + dAMP <-> ADP + dADP | cytosol | 2.7.4.11 | (LmjF34.0110 and LmjF34.0120) or LmjF04.0960 | -
NDPK8: nucleoside-diphosphate kinase (ATP:dADP) | ATP + dADP <-> ADP + dATP | cytosol | 2.7.4.6 | LmjF35.3870 and LmjF32.2950 | -
DGK1: deoxyguanylate kinase (dGMP:ATP) | ATP + dGMP <-> ADP + dGDP | cytosol | 2.7.4.8 | LmjF33.1090 or LmjF36.2260 | -
NDPK5: nucleoside-diphosphate kinase (ATP:dGDP) | ATP + dGDP <-> ADP + dGTP | cytosol | 2.7.4.6 | LmjF35.3870 and LmjF32.2950 | -
DGK1er: deoxyguanylate kinase (dGMP:ATP) | ATP + dGMP <-> ADP + dGDP | endoplasmic_Reticulum | 2.7.4.8 | LmjF33.1090 or LmjF36.2260 | -
EPPP2: Guanosine 3'-diphosphate 5'-triphosphate 5'-phosphohydrolase | Guanosine 3 diphosphate 5 triphosphate + H2O <-> Guanosine 3 5 bis diphosphate + H + Phosphate | cytosol | 3.6.1.11 | LmjF01.0310 | -
EPPP2v: Guanosine 3'-diphosphate 5'-triphosphate 5'-phosphohydrolase, acidocalcisomal | Guanosine 3 diphosphate 5 triphosphate + H2O <-> Guanosine 3 5 bis diphosphate + H + Phosphate | acidocalcisome | 3.6.1.11 | LmjF01.0310 | -
GK1er: guanylate kinase (GMP:ATP) | ATP + GMP <-> ADP + GDP | endoplasmic_Reticulum | 2.7.4.8 | LmjF36.2260 or LmjF33.1090 | -
GMPS2: GMP synthase (glutamine-hydrolysing) | ATP + L Glutamine + H2O + Xanthosine 5 phosphate -> AMP + L Glutamate + GMP + 2 H + Diphosphate | cytosol | 6.3.5.2 | LmjF22.0110 | -
GUACYC: GTP pyrophosphate-lyase (cyclizing) | GTP <-> 3 5 Cyclic GMP + Diphosphate | cytosol | 4.6.1.1 | LmjF17.0190 and LmjF17.0237 and LmjF05.1220 and LmjF28.0090 and LmjF17.0230 and LmjF17.0235 and LmjF17.0200 and LmjF36.3180 | -
NDPK1: nucleoside-diphosphate kinase (ATP:GDP) | ATP + GDP <-> ADP + GTP | cytosol | 2.7.4.6 | LmjF35.3870 and LmjF32.2950 | -
NDPK10: nucleoside-diphophate kinase (ATP:IDP) | ATP + dIDP + H <-> ADP + dITP | cytosol | 2.7.4.6 | LmjF35.3870 and LmjF32.2950 | -
NDPK2: nucleoside-diphosphate kinase (ATP:UDP) | ATP + UDP <-> ADP + UTP | cytosol | 2.7.4.6 | LmjF35.3870 and LmjF32.2950 | -
NDPK3: nucleoside-diphosphate kinase (ATP:CDP) | ATP + CDP <-> ADP + CTP | cytosol | 2.7.4.6 | LmjF35.3870 and LmjF32.2950 | -
NDPK4: nucleoside-diphosphate kinase (ATP:dTDP) | ATP + dTDP <-> ADP + dTTP | cytosol | 2.7.4.6 | LmjF35.3870 and LmjF32.2950 | -
NDPK6: nucleoside-diphosphate kinase (ATP:dUDP) | ATP + dUDP <-> ADP + dUTP | cytosol | 2.7.4.6 | LmjF35.3870 and LmjF32.2950 | -
NDPK7: nucleoside-diphosphate kinase (ATP:dCDP) | ATP + dCDP <-> ADP + dCTP | cytosol | 2.7.4.6 | LmjF35.3870 and LmjF32.2950 | -
NDPK9: nucleoside-diphophate kinase (ATP:IDP) | ATP + IDP <-> ADP + ITP | cytosol | 2.7.4.6 | LmjF35.3870 and LmjF32.2950 | -
NDPKn1: nucleoside-diphosphate kinase (ATP:GDP) | ATP + GDP <-> ADP + GTP | nucleus | 2.7.4.6 | LmjF35.3870 and LmjF32.2950 | -
NDPKn10: nucleoside-diphophate kinase (ATP:IDP) | ATP + dIDP + H <-> ADP + dITP | nucleus | 2.7.4.6 | LmjF35.3870 and LmjF32.2950 | -
NDPKn2: nucleoside-diphosphate kinase (ATP:UDP) | ATP + UDP <-> ADP + UTP | nucleus | 2.7.4.6 | LmjF35.3870 and LmjF32.2950 | -
NDPKn3: nucleoside-diphosphate kinase (ATP:CDP) | ATP + CDP <-> ADP + CTP | nucleus | 2.7.4.6 | LmjF35.3870 and LmjF32.2950 | -
NDPKn4: nucleoside-diphosphate kinase (ATP:dTDP) | ATP + dTDP <-> ADP + dTTP | nucleus | 2.7.4.6 | LmjF35.3870 and LmjF32.2950 | -
NDPKn9: nucleoside-diphophate kinase (ATP:IDP) | ATP + IDP <-> ADP + ITP | nucleus | 2.7.4.6 | LmjF35.3870 and LmjF32.2950 | -
PNS1: purine nucleosidase (adenosine) | Adenosine + H2O -> Adenine + D Ribose | cytosol | 3.2.2.1 | LmjF29.2800 | -
PNS2: purine nucleosidase (guanosine) | Guanosine + H2O -> Guanine + D Ribose | cytosol | 3.2.2.1 | LmjF29.2800 | -
GUAD: guanine deaminase | Guanine + H + H2O -> Ammonium + Xanthine | cytosol | 3.5.4.3 | LmjF29.0867 | -
PNS4: purine nucleosidase (xanthosine) | H2O + Xanthosine -> D Ribose + Xanthine | cytosol | 3.2.2.1 | LmjF29.2800 | -
PRPPSi: phosphoribosylpyrophosphate synthetase | ATP + alpha D Ribose 5 phosphate -> AMP + H + 5 Phospho alpha D ribose 1 diphosphate | cytosol | 2.7.6.1 | LmjF08.1130 or LmjF08.0510 | -
PRPPSig: phosphoribosylpyrophosphate synthetase | ATP + alpha D Ribose 5 phosphate -> AMP + H + 5 Phospho alpha D ribose 1 diphosphate | glycosome | 2.7.6.1 | LmjF36.5390 or LmjF33.1930 | -
HXPRTg: hypoxanthine phosphoribosyltransferase (Hypoxanthine) | Hypoxanthine + 5 Phospho alpha D ribose 1 diphosphate -> IMP + Diphosphate | glycosome | 2.4.2.8 | LmjF21.0845 | -
RNDR1_n_: ribonucleoside-diphosphate reductase, nuclear (tryparedoxin) | ADP + Reduced tryparedoxin -> dADP + H2O + Oxidized tryparedoxin | nucleus | 1.17.4.1 | (LmjF22.1290 and LmjF28.0890) or (LmjF27.2050 and LmjF28.0890) | -
NDPKn8: nucleoside-diphosphate kinase (ATP:dADP) | ATP + dADP <-> ADP + dATP | nucleus | 2.7.4.6 | LmjF35.3870 and LmjF32.2950 | -
RNDR2_n_: ribonucleoside-diphosphate reductase (GDP), nuclear (tryparedoxin) | GDP + Reduced tryparedoxin -> dGDP + H2O + Oxidized tryparedoxin | nucleus | 1.17.4.1 | (LmjF22.1290 and LmjF28.0890) or (LmjF27.2050 and LmjF28.0890) | -
NDPKn5: nucleoside-diphosphate kinase (ATP:dGDP) | ATP + dGDP <-> ADP + dGTP | nucleus | 2.7.4.6 | LmjF35.3870 and LmjF32.2950 | -
RNDR3_n_: ribonucleoside-diphosphate reductase (CDP), nuclear (tryparedoxin) | CDP + Reduced tryparedoxin -> dCDP + H2O + Oxidized tryparedoxin | nucleus | 1.17.4.1 | (LmjF22.1290 and LmjF28.0890) or (LmjF27.2050 and LmjF28.0890) | -
NDPKn7: nucleoside-diphosphate kinase (ATP:dCDP) | ATP + dCDP <-> ADP + dCTP | nucleus | 2.7.4.6 | LmjF35.3870 and LmjF32.2950 | -
RNDR4_n_: ribonucleoside-diphosphate reductase (UDP), nuclear (tryparedoxin) | Reduced tryparedoxin + UDP -> dUDP + H2O + Oxidized tryparedoxin | nucleus | 1.17.4.1 | (LmjF22.1290 and LmjF28.0890) or (LmjF27.2050 and LmjF28.0890) | -
NDPKn6: nucleoside-diphosphate kinase (ATP:dUDP) | ATP + dUDP <-> ADP + dUTP | nucleus | 2.7.4.6 | LmjF35.3870 and LmjF32.2950 | -